MNXR167157: reaction in the MetaNetX namespace

Reaction: (9Z)-octadecenoyl-CoA (MNXM1364155) + 2 H(+) (MNXM1) + 2 NADPH (MNXM738702) = 2 NADP(+) (MNXM5) + CoA (MNXM727276) + (9Z)-octadecen-1-ol (MNXM738531)
Mass and charge balanced.
Compounds:
- (9Z)-octadecenoyl-CoA (MNXM1364155; chebi:57387), C39H64N7O17P3S, charge -4, SMILES CCCCCCCC/C=C\CCCCCCCC(=O)SCCNC(=O)CCNC(=O)[C@H](O)C(C)(C)COP(=O)([O-])OP(=O)([O-])OC[C@H]1O[C@@H](N2C=NC3=C2N=CN=C3N)[C@H](O)[C@@H]1OP(=O)([O-])[O-]
- H(+) (MNXM1; mnx:PROTON), H, charge 1, SMILES [H+]
- NADPH (MNXM738702; chebi:57783), C21H26N7O17P3, charge -4, SMILES NC(=O)C1=CN([C@@H]2O[C@H](COP(=O)([O-])OP(=O)([O-])OC[C@H]3O[C@@H](N4C=NC5=C4N=CN=C5N)[C@H](OP(=O)([O-])[O-])[C@@H]3O)[C@@H](O)[C@H]2O)C=CC1
- NADP(+) (MNXM5; chebi:58349), C21H25N7O17P3, charge -3, SMILES NC(=O)C1=CC=C[N+]([C@@H]2O[C@H](COP(=O)([O-])OP(=O)([O-])OC[C@H]3O[C@@H](N4C=NC5=C4N=CN=C5N)[C@H](OP(=O)([O-])[O-])[C@@H]3O)[C@@H](O)[C@H]2O)=C1
- CoA (MNXM727276; chebi:57287), C21H32N7O16P3S, charge -4, SMILES CC(C)(COP(=O)([O-])OP(=O)([O-])OC[C@H]1O[C@@H](N2C=NC3=C2N=CN=C3N)[C@H](O)[C@@H]1OP(=O)([O-])[O-])[C@@H](O)C(=O)NCCC(=O)NCCS
- (9Z)-octadecen-1-ol (MNXM738531; chebi:73504), C18H36O, charge 0, SMILES CCCCCCCC/C=C\CCCCCCCCO

The same reaction in each source database:
- Rhea 36323: (9Z)-octadecenoyl-CoA + 2 NADPH + 2 H(+) = (9Z)-octadecen-1-ol + 2 NADP(+) + CoA
